# xylan degradation locus of Xanthomonas campestris pv. campestris (PUL0364)

Experimentally studied polysaccharide utilization locus (dbCAN-PUL).
Substrate: xylan
Direction: degradation
Organism: Xanthomonas campestris pv. campestris
Genome: AE008922.1, 4895164-4909294
Loci: XCC4115-XCC4122
Evidence: enzyme activity assay
PMID: 17311090
CAZyme families: GH10,GH2,GH43_1
Paper: Plant carbohydrate scavenging through tonB-dependent receptors: a feature shared by phytopathogenic and aquatic bacteria. 17311090, PLoS One. 2007 Feb 21;2(2):e224. doi: 10.1371/journal.pone.0000224.

TonB-dependent receptors (TBDRs) are outer membrane proteins mainly known for the active transport of iron siderophore complexes in Gram-negative bacteria. Analysis of the genome of the phytopathogenic bacterium Xanthomonas campestris pv. campestris (Xcc), predicts 72 TBDRs. Such an overrepresentation is common in Xanthomonas species but is limited to only a small number of bacteria. Here, we show that one Xcc TBDR transports sucrose with a very high affinity, suggesting that it might be a sucrose scavenger. This TBDR acts with an inner membrane transporter, an amylosucrase and a regulator to utilize sucrose, thus defining a new type of carbohydrate utilization locus, named CUT locus, involving a TBDR for the transport of substrate across the outer membrane. This sucrose CUT locus is required for full pathogenicity on Arabidopsis, showing its importance for the adaptation to host plants. A systematic analysis of Xcc TBDR genes and a genome context survey suggested that several Xcc TBDRs belong to other CUT loci involved in the utilization of various plant carbohydrates. Interestingly, several Xcc TBDRs and CUT loci are conserved in aquatic bacteria such as Caulobacter crescentus, Colwellia psychrerythraea, Saccharophagus degradans, Shewanella spp., Sphingomonas spp. or Pseudoalteromonas spp., which share the ability to degrade a wide variety of complex carbohydrates and display TBDR overrepresentation. We therefore propose that TBDR overrepresentation and the presence of CUT loci designate the ability to scavenge carbohydrates. Thus CUT loci, which seem to participate to the adaptation of phytopathogenic bacteria to their host plants, might also play a very important role in the biogeochemical cycling of plant-derived nutrients in marine environments. Moreover, the TBDRs and CUT loci identified in this study are clearly different from those characterized in the human gut symbiont Bacteroides thetaiotaomicron, which allow glycan foraging, suggesting a convergent evolution of TBDRs in Proteobacteria and Bacteroidetes.

Genes in order:

XCC4115 (xynA), 1-1158 (-): CAZyme, GH10
XCC4116, 1299-4190 (-): CAZyme, GH2
XCC4117 (hrmI), 4276-5691 (-): hexuronic acid isomerase
XCC4118 (xynB), 5743-6735 (-): CAZyme, GH10
XCC4119 (exuT), 6745-8250 (-): transporter, TC 2.A.1.14.25
XCC4120 (cirA), 8594-11476 (+): TonB-dependent receptor
XCC4121 (xylP), 11574-13061 (+): transporter, TC 2.A.2.3.6
XCC4122 (xsa), 13097-14131 (+): CAZyme, GH43_1